Ligand: matrix metalloproteinase 8 (MMP8)
Organism: Homo sapiens

Receptors in cell-cell communication lists:
1. xxx: listed by Kirouac 2010